# cellulose degradation locus of Ruminiclostridium papyrosolvens (PUL0084)

Experimentally studied polysaccharide utilization locus (dbCAN-PUL).
Substrate: cellulose
Direction: degradation
Organism: Ruminiclostridium papyrosolvens
Genome: ACXX02000002.1, 36152-61034
Loci: cpap_3302-cpap_3314
Evidence: label-free quantitative proteomics, functional enrichment analysis, enzyme activity assay
PMID: 31338125
CAZyme families: CE1|CBM6,GH10|CBM6,GH27|CBM6,GH30_8|CBM6,GH43_10|CBM91|CBM6,GH43_29|CBM6,GH59|CBM6,GH62|CBM6,GH62|CBM6|CE6,GH95|CBM32
Paper: Secretomic analyses of Ruminiclostridium papyrosolvens reveal its enzymatic basis for lignocellulose degradation. 31338125, Biotechnol Biofuels. 2019 Jul 15;12:183. doi: 10.1186/s13068-019-1522-8. eCollection 2019.

BACKGROUND: Efficient biotechnological conversion of lignocellulosic biomass to valuable products, such as transportation biofuels, is ecologically attractive, yet requires substantially improved mechanistic understanding and optimization to become economically feasible. Cellulolytic clostridia, such as Ruminiclostridium papyrosolvens (previously Clostridium papyrosolvens), produce a wide variety of carbohydrate-active enzymes (CAZymes) including extracellular multienzyme complexes-cellulosomes with different specificities for enhanced cellulosic biomass degradation. Identification of the secretory components, especially CAZymes, during bacterial growth on lignocellulose and their influence on bacterial catalytic capabilities provide insight into construction of potent cellulase systems of cell factories tuned or optimized for the targeted substrate by matching the type and abundance of enzymes and corresponding transporters. RESULTS: In this study, we firstly predicted a total of 174 putative CAZymes from the genome of R. papyrosolvens, including 74 cellulosomal components. To explore profile of secreted proteins involved in lignocellulose degradation, we compared the secretomes of R. papyrosolvens grown on different substrates using label-free quantitative proteomics. CAZymes, extracellular solute-binding proteins (SBPs) of transport systems and proteins involved in spore formation were enriched in the secretome of corn stover for lignocellulose degradation. Furthermore, compared with free CAZymes, complex CAZymes (cellulosomal components) had larger fluctuations in variety and abundance of enzymes among four carbon sources. In particular, cellulosomal proteins encoded by the cip-cel operon and the xyl-doc gene cluster had the highest abundance with corn stover as substrate. Analysis of differential expression of CAZymes revealed a substrate-dependent secretion pattern of CAZymes, which was consistent with their catalytic activity from each secretome determined on different cellulosic substrates. The results suggest that the expression of CAZymes is regulated by the type of substrate in the growth medium. CONCLUSIONS: In the present study, our results demonstrated the complexity of the lignocellulose degradation systems of R. papyrosolvens and showed the potency of its biomass degradation activity. Differential proteomic analyses and activity assays of CAZymes secreted by R. papyrosolvens suggested a distinct environment-sensing strategy for cellulose utilization in which R. papyrosolvens modulated the composition of the CAZymes, especially cellulosome, according to the degradation state of its natural substrate.

Genes in order:

Cpap_3302, 1-1626 (+): CAZyme, GH10 + CBM6
Cpap_3303, 1675-3249 (+): CAZyme, GH43_29 + CBM6
Cpap_3304, 3317-4750 (+): CAZyme, CE1 + CBM6
Cpap_3305, 4843-7065 (+): CAZyme, GH43_10 + CBM91 + CBM6
Cpap_3306, 7110-8729 (+): CAZyme, GH62 + CBM6
Cpap_3307, 8784-10313 (+): CAZyme, GH43_29 + CBM6
Cpap_3309, 10662-12476 (+): CAZyme, GH27 + CBM6
Cpap_3310, 12498-15863 (+): CAZyme, GH59 + CBM6
Cpap_3311, 15918-18260 (+): CAZyme, GH62 + CBM6 + CE6
Cpap_3312, 18400-21480 (+): CAZyme, GH95 + CBM32
Cpap_3313, 21518-22969 (+): CAZyme, CE1 + CBM6
Cpap_3314, 22994-24883 (+): CAZyme, GH30_8 + CBM6